# Globoside GalGb4Cer (t18:0)

SwissLipids class SLM:000758189.
Synonyms: beta-D-Gal-(1->3)-beta-D-GalNAc-(1->3)-alpha-D-Gal-(1->4)-beta-D-Gal-(1->4)-beta-D-Glc-(1<->1')-ceramide(t18:0)
Parent class: Globoside GalGb4Cer
Formula: C51H91N2O29R
SMILES: [C@H]([C@@H]([C@@H](CCCCCCCCCCCCCC)O)O)(NC(=O)*)CO[C@@H]1O[C@@H]([C@@H](O[C@@H]2O[C@@H]([C@H](O[C@@H]3[C@@H]([C@@H](O[C@H]4[C@@H]([C@H]([C@@H](O)[C@H](O4)CO)O[C@@H]5O[C@@H]([C@H](O)[C@@H]([C@H]5O)O)CO)NC(C)=O)[C@H]([C@H](O3)CO)O)O)[C@@H]([C@H]2O)O)CO)[C@@H]([C@H]1O)O)CO
ChEBI: CHEBI:141010
Lipid structures in the class: 85